Reaction: 4,4-dimethyl-5alpha-cholesta-8,24-dien-3beta-ol (MNXM37116) + 2 FERROCYTOCHROME-B5 (MNXM726613) + O2 (MNXM735438) = 2 FERRICYTOCHROME-B5 (MNXM726595) + 4alpha-hydroxymethyl-4beta-methylzymosterol (MNXM738830) + H2O (WATER)
Not balanced or not checked.

The same reaction in each source database:
- ModelSEED: O2 + 2 H+ + 14-Demethyllanosterol + 2 FERROCYTOCHROME-B5 = H2O + 4alpha-hydroxymethyl-4beta-methyl-5alpha-cholesta-8,24-dien-3beta-ol + 2 FERRICYTOCHROME-B5

Names: 4,4-dimethylzymosterol 4-hydroxylase

Source identifiers: ModelSEED rxn47322
MetaNetX MNXR187386
